Organism: Antirrhinum majus (Garden snapdragon)

Member: Benzaldehyde dehydrogenase, mitochondrial, gene BALDH, UniProt C7A2A0, EC 1.2.1.28, 1.2.1.39, 1.2.1.3
  an aldehyde + NAD(+) + H2O => a carboxylate + NADH + 2 H(+) [RHEA:16185] PMID:19292760
  acetaldehyde + NAD(+) + H2O => acetate + NADH + 2 H(+) [RHEA:25294] PMID:19292760
  benzaldehyde + NAD(+) + H2O => benzoate + NADH + 2 H(+) [RHEA:11840] PMID:19292760
  2-phenylacetaldehyde + NAD(+) + H2O => 2-phenylacetate + NADH + 2 H(+) [RHEA:21392] PMID:19292760
  Regulation: Inhibited by disulfiram.
  Location: Mitochondrion
  Evidence for the pathway: experimental (PMID:19292760)

Pathway: Aromatic compound metabolism in Antirrhinum majus (Garden snapdragon).
